MNXR198709: 2,3-dimethylmalate lyase

Reaction: propanoate + pyruvate = (2R,3S)-2,3-dimethylmalate
Mass and charge balanced.
Compounds:
- propanoate (MNXM1094052; chebi:17272), C3H5O2, charge -1, SMILES CCC(=O)[O-]
- pyruvate (MNXM23; chebi:15361), C3H3O3, charge -1, SMILES CC(=O)C(=O)[O-]
- (2R,3S)-2,3-dimethylmalate (MNXM1364559; metacycM:CPD-61), C6H8O5, charge -2, SMILES C[C@H](C(=O)[O-])[C@](C)(O)C(=O)[O-]
EC numbers: 4.1.3.32 (2,3-dimethylmalate lyase)

The same reaction in each source database:
- MetaCyc 23-DIMETHYLMALATE-LYASE-RXN: (2R,3S)-2,3-dimethylmalate => propanoate + pyruvate
